ADP-L-glycero-beta-D-manno-heptose biosynthesis in Salmonella paratyphi A (strain ATCC 9150 / SARB42)

Class: Nucleotide-sugar biosynthesis

Sub-pathway: ADP-L-glycero-beta-D-manno-heptose from D-glycero-beta-D-manno-heptose 7-phosphate
Step 1 of 4: Bifunctional protein HldE, gene hldE (SPA3068), UniProt Q5PC86, EC 2.7.1.167, 2.7.7.70
  D-glycero-beta-D-manno-heptose 7-phosphate + ATP = D-glycero-beta-D-manno-heptose 1,7-bisphosphate + ADP + H(+) [RHEA:27473]
  D-glycero-beta-D-manno-heptose 1-phosphate + ATP + H(+) = ADP-D-glycero-beta-D-manno-heptose + diphosphate [RHEA:27465]
  Evidence for the pathway: by sequence model
Step 3 of 4: Bifunctional protein HldE, gene hldE (SPA3068), UniProt Q5PC86, EC 2.7.1.167, 2.7.7.70
  D-glycero-beta-D-manno-heptose 7-phosphate + ATP = D-glycero-beta-D-manno-heptose 1,7-bisphosphate + ADP + H(+) [RHEA:27473]
  D-glycero-beta-D-manno-heptose 1-phosphate + ATP + H(+) = ADP-D-glycero-beta-D-manno-heptose + diphosphate [RHEA:27465]
  Function: Catalyzes the phosphorylation of D-glycero-D-manno-heptose 7-phosphate at the C-1 position to selectively form D-glycero-beta-D-manno-heptose-1,7-bisphosphate.
  Function: Catalyzes the ADP transfer from ATP to D-glycero-beta-D-manno-heptose 1-phosphate, yielding ADP-D-glycero-beta-D-manno-heptose.
  Evidence for the pathway: by sequence model
Step 4 of 4: ADP-L-glycero-D-manno-heptose-6-epimerase, gene hldD (SPA3562), UniProt Q5PC05, EC 5.1.3.20
  ADP-D-glycero-beta-D-manno-heptose = ADP-L-glycero-beta-D-manno-heptose [RHEA:17577]
  Cofactors: NADP(+)
  Function: Catalyzes the interconversion between ADP-D-glycero-beta-D-manno-heptose and ADP-L-glycero-beta-D-manno-heptose via an epimerization at carbon 6 of the heptose.
  Evidence for the pathway: by sequence model
